# cyclopropane-fatty-acyl-phospholipid synthase
KEGG ortholog K00574
Symbol: cfa
EC: 2.1.1.79

Functional classification
* KEGG Orthology (KO) > Not Included in Pathway or Brite > Unclassified: metabolism > Enzymes with EC numbers
* Enzymes > 2. Transferases > 2.1  Transferring one-carbon groups > 2.1.1  Methyltransferases > 2.1.1.79  cyclopropane-fatty-acyl-phospholipid synthase

Genes in model organisms
* Arabidopsis thaliana (thale cress): AT3G23510, AT3G23530
* Escherichia coli K-12 MG1655: cfa
* Oryza sativa japonica (Japanese rice): 4343210, 4351940
* Mycobacterium tuberculosis H37Rv: ufaA1, Rv3720
* Pseudomonas aeruginosa PAO1: PA5546

Cross-references
* COG: COG2230
* GO: 0008825

References
* Wang AY et al. Cyclopropane fatty acid synthase of Escherichia coli: deduced amino acid sequence, purification, and studies of the enzyme active site. Biochemistry 31:11020-8 (1992) PMID:1445840
